Mir344 (MGI:MGI:3619359)
GO-CAM causal activity model. Organism: Mus musculus.

Annotated activities:
- Mir344 acts causally upstream of or within cellular response to leukemia inhibitory factor [PMID 20439489]